OTUD5 (Homo sapiens): relations recorded in PhosphoSitePlus

OTUD5 has its phosphorylation controlled by CSNK2A1 [PMID 15302935, 18669648, 19690332, 21659604, 21983960, 22115753 and 14 more].